Pathway figure: Limonin alleviates pyroptosis and inflammatory responses in cardiomyocytes of myocardial ischemia-reperfusion mice by inhibiting the caspase-3/GSDME pathway
Paper: Limonin alleviates pyroptosis and inflammatory responses in cardiomyocytes of myocardial ischemia-reperfusion mice by inhibiting the caspase-3/GSDME pathway. Jianlong Li, et al. Front Immunol. 2026 Apr 29;17(NA). PMC13167575, F6
Automatic matches of the figure's words to Homo sapiens gene names (unchecked): IL6, IL10, IL1A, IL1B, TNF, IL18

Caption: Mechanism diagram of the action pathway of limonin
